17p13.3 (YWHAE) copy number variation
Homo sapiens pathway, WikiPathways WP5376
Classified as: disease pathway; Miller-Dieker lissencephaly syndrome

The 17p13.3 deletion or duplication ranging from chr17:1250000 to chr17:1300000, affects YWHAE gene. The YWHAE gene plays a role in a lot of different processes and is closely related to many diseases.

Steps of the pathway (the order is not curated; it follows the arrows of the diagram):
1. YWHAE binds NDEL1 {P} (PMID 12796778, 31901078)
2. YWHAE binds YWHAE (PMID 26172220)
3. YWHAE binds YWHAE:YWHAG complex (PMID 26172220)
4. YWHAE binds YWHAE:YWHAH complex (PMID 26172220)
5. YWHAE binds YWHAE:YWHAQ complex (PMID 26172220)
6. YWHAE binds YWHAE:YWHAZ complex (PMID 26172220)
7. YWHAE -| [Apoptosis] (PMID 31001932, 34107979)
8. YWHAE binds DISC1 (PMID 18658164, 21195721)
9. NDEL1 {P} -> NDEL1 (catalysed by PPP2CA (itself inhibited by YWHAE); PMID 35053800)
10. NDEL1 {P} binds DISC1 (PMID 18658164, 21195721)
11. NDEL1 {P} binds DYNC1H1 (PMID 20688183)
12. NDEL1 {P} binds LIS1 (PAFAH1B1) (PMID 35053800)
13. NDEL1 => NDEL1 {P} (catalysed by CDK5; PMID 12796778, 31901078)
14. DISC1 binds NDEL1 {P} (PMID 29103808)
15. DYNC1H1 -> promote dynein motor function (PMID 20688183)
16. promote dynein motor function -> nuclear movement and migration (during neuronal development) (PMID 11274050)
17. LIS1 (PAFAH1B1) binds Cytoplasmic dynein complex (PMID 11274050, 35053800)
18. Cytoplasmic dynein complex binds DCTN1:DCTN2:DCTN3:DCTN4:DCTN5:DCTN6 complex (PMID 11274050, 35053800)
19. DCTN1:DCTN2:DCTN3:DCTN4:DCTN5:DCTN6 complex -> Microtubule mediated migration (PMID 11274050, 35053800)
20. YWHAE:YWHAG complex binds TH (PMID 26172220, 24947669)
21. YWHAE:YWHAH complex binds TH (PMID 26172220, 24947669)
22. YWHAE:YWHAQ complex binds TH (PMID 26172220, 24947669)
23. YWHAE:YWHAZ complex binds TH (PMID 26172220, 24947669)
24. YWHAE:YWHAB complex binds TH (PMID 26172220, 24947669)
25. Tyrosine => L-Dopa (catalysed by TH; PMID 31906250, 35456994)
26. L-Dopa => Dopamine (catalysed by AADC (DDC); PMID 31906250, 35456994)
27. Dopamine => Noradrenaline (catalysed by DBH; PMID 5135722, 26172220)

Gene products (21): DBH, NDEL1, YWHAE, YWHAB, CDK5, DDC, PAFAH1B1, TH, DCTN1, DISC1, DYNC1H1, YWHAG, YWHAH, YWHAZ, YWHAQ, PPP2CA, DCTN2, DCTN3, DCTN4, DCTN5, DCTN6

Small molecules: Tyrosine, Dopamine, Noradrenaline, L-Dopa

Linked pathways: Apoptosis
Diagram labels: Legend; Data node for a protein coding gene or its corresponding protein; GeneProduct; Metabolite; Data node for a metabolite; Data node for pathway; pathway; Monoaminergic terminal; complex; Data node for complex; Data node for hosphorylated protein; MIM-binding of compound to another; MIM-conversion of a compound to another; MIM-catalysis of a compound by an enzyme; MIM-inhibition of a compound's function or a process
Notes on components:
- NDEL1 {P}: By binding to phosphorylated NUDEL, YWHAE prevents dephosphorylation of phosphorylated NUDEL by PP2A
- TH: tyrosine hydroxylase
- NDEL1: By binding to phosphorylated NUDEL, YWHAE prevents dephosphorylation of phosphorylated NUDEL by PP2A
References:
- Bradshaw NJ et al. (2012) DISC1-binding proteins in neural development, signalling and schizophrenia. Neuropharmacology. PMID 21195721
- Toyo-oka K et al. (2003) 14-3-3epsilon is important for neuronal migration by binding to NUDEL: a molecular explanation for Miller-Dieker syndrome. Nat Genet. PMID 12796778
- Ye F et al. (2017) DISC1 Regulates Neurogenesis via Modulating Kinetochore Attachment of Ndel1/Nde1 during Mitosis. Neuron. PMID 29103808
- Kleppe R et al. (2014) Phosphorylation dependence and stoichiometry of the complex formed by tyrosine hydroxylase and 14-3-3γ. Mol Cell Proteomics. PMID 24947669
- Wynshaw-Boris A et al. (2001) LIS1 and dynein motor function in neuronal migration and development. Genes Dev. PMID 11274050
- Nagatsu T et al. (2022) Neuromelanin in Parkinson's Disease: Tyrosine Hydroxylase and Tyrosinase. Int J Mol Sci. PMID 35456994
- Li X et al. (2021) YWHAE as an HE4 interacting protein can influence the malignant behaviour of ovarian cancer by regulating the PI3K/AKT and MAPK pathways. Cancer Cell Int. PMID 34107979
- Yang YF et al. (2019) YWHAE promotes proliferation, metastasis, and chemoresistance in breast cancer cells. Kaohsiung J Med Sci. PMID 31001932
- Chagraoui A et al. (2019) L-DOPA in Parkinson's Disease: Looking at the "False" Neurotransmitters and Their Meaning. Int J Mol Sci. PMID 31906250
- Jacobsen KK et al. (2015) Epistatic and gene wide effects in YWHA and aromatic amino hydroxylase genes across ADHD and other common neuropsychiatric disorders: Association with YWHAE. Am J Med Genet B Neuropsychiatr Genet. PMID 26172220
- Ikeda M et al. (2008) Identification of YWHAE, a gene encoding 14-3-3epsilon, as a possible susceptibility gene for schizophrenia. Hum Mol Genet. PMID 18658164
- Wynshaw-Boris A et al. (2010) Lissencephaly: mechanistic insights from animal models and potential therapeutic strategies. Semin Cell Dev Biol. PMID 20688183
- . PMID 31901078
- Liu X et al. (2021) Responsible Genes for Neuronal Migration in the Chromosome 17p13.3: Beyond Pafah1b1(Lis1), Crk and Ywhae(14-3-3ε). Brain Sci. PMID 35053800
- Weinshilboum RM et al. (1971) Proportional release of norepinephrine and dopamine- -hydroxylase from sympathetic nerves. Science. PMID 5135722